Ortholog: L-ribulose-5-phosphate 4-epimerase
KEGG ortholog K03077
Symbol: araD, ulaF, sgaE, sgbE
EC: 5.1.3.4

Reactions catalysed
L-Ribulose 5-phosphate <=> D-Xylulose 5-phosphate (R05850)

Pathways
Pentose and glucuronate interconversions (map00040)
Ascorbate and aldarate metabolism (map00053)
Metabolic pathways (map01100)
Microbial metabolism in diverse environments (map01120)

Modules
Ascorbate degradation, ascorbate => D-xylulose-5P (M00550)

Functional classification
Enzymes > 5. Isomerases > 5.1  Racemases and epimerases > 5.1.3  Acting on carbohydrates and derivatives > 5.1.3.4  L-ribulose-5-phosphate 4-epimerase

Genes in model organisms
Escherichia coli K-12 MG1655: araD, sgbE, ulaF
Bacillus subtilis subsp. subtilis 168: araD

Cross-references
COG: COG0235
GO: 0008742

References
Lee N et al. The organization of the araBAD operon of Escherichia coli. Gene 47:231-44 (1986) PMID:3549454
Yew WS and Gerlt JA. Utilization of L-ascorbate by Escherichia coli K-12: assignments of functions to products of the yjf-sga and yia-sgb operons. J Bacteriol 184:302-6 (2002) doi:10.1128/JB.184.1.302-306.2002
